MNXR170397: reaction in the MetaNetX namespace

Reaction: diphosphate + AMP + OPC-6-CoA = OPC-6 + ATP + CoA
Mass and charge balanced.
Compounds:
- diphosphate (MNXM11; chebi:33019), HO7P2, charge -3, SMILES [H]OP(=O)([O-])OP(=O)([O-])[O-]
- AMP (MNXM728294; chebi:456215), C10H12N5O7P, charge -2, SMILES NC1=NC=NC2=C1N=CN2[C@@H]1O[C@H](COP(=O)([O-])[O-])[C@@H](O)[C@H]1O
- OPC-6-CoA (MNXM738499; chebi:138431), C37H56N7O18P3S, charge -4, SMILES CC/C=C\C[C@@H]1C(=O)CC[C@@H]1CCCCCC(=O)SCCNC(=O)CCNC(=O)[C@H](O)C(C)(C)COP(=O)([O-])OP(=O)([O-])OC[C@H]1O[C@@H](N2C=NC3=C2N=CN=C3N)[C@H](O)[C@@H]1OP(=O)([O-])[O-]
- OPC-6 (MNXM31396; chebi:138430), C16H25O3, charge -1, SMILES CC/C=C\C[C@H]1C(=O)CC[C@H]1CCCCCC(=O)[O-]
- ATP (MNXM3; chebi:30616), C10H12N5O13P3, charge -4, SMILES NC1=NC=NC2=C1N=CN2[C@@H]1O[C@H](COP(=O)([O-])OP(=O)([O-])OP(=O)([O-])[O-])[C@@H](O)[C@H]1O
- CoA (MNXM727276; chebi:57287), C21H32N7O16P3S, charge -4, SMILES CC(C)(COP(=O)([O-])OP(=O)([O-])OC[C@H]1O[C@@H](N2C=NC3=C2N=CN=C3N)[C@H](O)[C@@H]1OP(=O)([O-])[O-])[C@@H](O)C(=O)NCCC(=O)NCCS

The same reaction in each source database:
- Rhea 54956: OPC-6 + ATP + CoA = OPC-6-CoA + AMP + diphosphate
